BMP10 signalling
Organism: Homo sapiens
Source: CellChatDB v2

Ligand -> receptor pairs (+ joins subunits):
BMP10 -> ACVRL1+BMPR2 (secreted signaling; KEGG: hsa04350; PMID 26893264, 25620979)
BMP10 -> ACVRL1+ACVR2A (secreted signaling; KEGG: hsa04350; PMID 26893264, 25620979)
GDF2 -> ACVRL1+BMPR2 (secreted signaling; KEGG: hsa04350; PMID 26893264)
GDF2 -> ACVRL1+ACVR2A (secreted signaling; KEGG: hsa04350; PMID 26893264)

Co-stimulatory receptors: ENG
Ligand-side genes: BMP10 (Bone morphogenetic protein 10); GDF2 (Growth/differentiation factor 2)
Receptor genes: ACVR2A (Activin receptor type-2A); ACVRL1 (Activin receptor type-1-like); BMPR2 (Bone morphogenetic protein receptor type-2)